Fbxo22: innate immunity interactions
Curated in InnateDB. Organism: Mus musculus.

Fbxo22 interacts with Gbp7 (physical association). tandem affinity purification, PMID 21551061